Pathway figure: Regulation of cell junction dynamics by cytokines in the testis – a molecular and biochemical perspective
Paper: Regulation of cell junction dynamics by cytokines in the testis – a molecular and biochemical perspective. Wing-Yee Lui, et al. Cytokine Growth Factor Rev. ;18(3-4):299-311. PMC2701191, F4

Caption: The interactions of TAB1 and CD2AP with the TGF-β3/TGF-β-receptor complex can activate both the p38 or the ERK signaling pathways, which, in turn, causes the disruption of both BTB and AJs (right panel). When the TGF-β3/TGF-β-receptor complex associates only with CD2AP, but not TAB1, this selectively activates only the ERK signaling pathway, resulting in AJ disruption without compromising the BTB (left panel). Without such selective interaction between the TGF-β3/receptor complex and any of the adaptors, both the BTB and anchoring junction remains intact (middle panel). Keys to the symbols in this figure can be found in .
